A KEGG ortholog group

[Reactions catalysed]
L-Serine + Hydrogen sulfide <=> L-Cysteine + H2O (R00891)
L-Serine + L-Homocysteine <=> L-Cystathionine + H2O (R01290)
L-Serine + Selenohomocysteine <=> L-Selenocystathionine + H2O (R04942)

[Pathways]
Glycine, serine and threonine metabolism (map00260)
Cysteine and methionine metabolism (map00270)
One carbon pool by folate (map00670)
Metabolic pathways (map01100)
Biosynthesis of secondary metabolites (map01110)
Biosynthesis of amino acids (map01230)

[Modules]
Methionine degradation (M00035)
Cysteine biosynthesis, homocysteine + serine => cysteine (M00338)

[Diseases]
Homocystinuria (H00183)

[Functional classification]
Enzymes > 4. Lyases > 4.2  Carbon-oxygen lyases > 4.2.1  Hydro-lyases > 4.2.1.22  this ortholog

The ortholog described above: cystathionine beta-synthase
KEGG ortholog K01697
Symbol: CBS
EC: 4.2.1.22

[Genes in model organisms]
Homo sapiens (human): CBS
Mus musculus (house mouse): Cbs
Drosophila melanogaster (fruit fly): Cbs
Caenorhabditis elegans (nematode): cbs-2, cbs-1
Saccharomyces cerevisiae (budding yeast): CYS4
Rattus norvegicus (rat): Cbs
Danio rerio (zebrafish): cbsb, cbsa
Mycobacterium tuberculosis H37Rv: cbs
Pseudomonas aeruginosa PAO1: PA0399

[Cross-references]
COG: COG0031 COG0517
GO: 0004122

[References]
Cherest H et al. Cysteine biosynthesis in Saccharomyces cerevisiae occurs through the transsulfuration pathway which has been built up by enzyme recruitment. J Bacteriol 175:5366-74 (1993) PMID:8366024
